cdk-1
Caenorhabditis elegans, iPTMnet

Note: the organism is that of the substrates

Substrates (phosphorylation sites) (2):
- mbk-2 (Dual specificity tyrosine-phosphorylation-regulated kinase mbk-2): S362 (UniProt); PMID 19879842
- sun-1 (Sun domain-containing protein 1): S43 (RLIMS-P); PMID 26927181
